Pathway figure: Glutathione: A Samsonian life-sustaining small molecule that protects against oxidative stress, ageing and damaging inflammation
Paper: Glutathione: A Samsonian life-sustaining small molecule that protects against oxidative stress, ageing and damaging inflammation. Carlos A. Labarrere, et al. Front Nutr. 2022;9:1007816. PMC9664149, F4

Caption: The “Glutathione Pathway.” Glutathione synthesis, γ-glutamyl pathway, cellular distribution, antioxidant properties, catabolism of xenobiotics, and glutathione recycling in the cell. The figure shows a schematic representation of the “glutathione pathway.” Glutathione (GSH) is synthesized from glutamate, cysteine, and glycine by γ-glutamyl-cysteine synthetase (glutamate cysteine ligase) and glutathione synthetase. Glutathione redox state is regulated, in part, by glutathione peroxidases, forming oxidized glutathione (GSSG), and by a reaction catalyzed by glutathione reductase. Glutathione is conjugated to substrates both through the action of the glutathione S-transferases and through non-enzymatic reactions. Glutathione conjugates can be excreted from the cells by members of the ATP-binding cassette (ABC) transporter family.
